Pathway: pimeloyl-CoA biosynthesis
Organism: Lysinibacillus sphaericus (Bacillus sphaericus)

Class: Metabolic intermediate metabolism

Sub-pathway: pimeloyl-CoA from pimelate
Step 1 of 1: 6-carboxyhexanoate--CoA ligase, gene bioW, UniProt P22822, EC 6.2.1.14
  heptanedioate + ATP + CoA = 6-carboxyhexanoyl-CoA + AMP + diphosphate [RHEA:14781] PMID:1445232
  Cofactors: Mg(2+)
  Regulation: Inhibited by magnesium above 10 mM and metal chelators such as 1, 10-phenanthroline and EDTA.
  Function: Catalyzes the transformation of pimelate into pimeloyl-CoA with concomitant hydrolysis of ATP to AMP.
